alpha,alpha-dimethoxytoluene
Homo sapiens, Comparative Toxicogenomics Database, MeSH C083118

Interactions in context:
- alpha,alpha-dimethoxytoluene inhibits the reaction [Metribolone results in increased activity of AR protein] (PMID 18324785)
